chemotaxis protein MotA (motA, PA4954); also called rpmA

Organism: Pseudomonas aeruginosa PAO1
Location: Cytoplasmic Membrane
General function: bacterial-type flagellum-dependent cell motility, bacterial-type flagellum-dependent swarming motility, transport, bacterial-type flagellum-dependent cell motility, bacterial-type flagellum-dependent swarming motility, bacterial-type flagellum-dependent swarming motility
Specific function: protein transporter activity